Organism: Escherichia coli K-12 MG1655
Source: ECMDB

Proteins
Alpha-galactosidase (melA, b4119, P06720); Beta-hexosaminidase (nagZ, b1107, P75949)

Pathway: Glycosphingolipid biosynthesis - globo series (ec00603)